Target: PTX4
Organism: Homo sapiens
Identifier: Q96A99
Protein name: Pentraxin-4

Regulation collected from pathway and interaction resources:
- E2F4 (Transcription factor E2F4) regulates transcription of PTX4 [HTRIdb; PMID 17531812]

Intercellular roles and location: ecm, secreted, secreted receptor